Olfr310 (MGI:MGI:3030144)
Organism: Mus musculus
Type: Gene Ontology causal activity model

Annotated activities:
- Or14c46 acts causally upstream of or within G protein-coupled receptor signaling pathway [sequence alignment: PMID 14611657]
- Or14c46 acts causally upstream of or within sensory perception of smell [sequence alignment: PMID 14611657]
- Or14c46 has olfactory receptor activity [sequence alignment: PMID 14611657]
Other statements:
- Or14c46 (located in membrane) [sequence alignment: PMID 14611657]